Organism: Homo sapiens

Regulation collected from pathway and interaction resources:
1. FAM20C (Extracellular serine/threonine protein kinase FAM20C) activates [this gene product] [PhosphoSite, REACH, SIGNOR, Sparser; PMID 32149426, 33759783]
2. LGALS9 (Galectin-9) acts on [this gene product] [CellChatDB, CellPhoneDB; PMID 21670307]
3. Signalling regulators without a cited paper, each inhibits [this gene product]: CALR [Wang]; TGFB1 [HuRI, Wang]
4. Signalling regulators without a cited paper, each activates [this gene product]: CASP3 [Wang]
5. hsa-miR-210-3p targets the mRNA of [this gene product] [miRTarBase; PMID 19826008]
6. Phosphorylation at Ser357 by FAM20C [PhosphoSite, REACH, SIGNOR, Sparser; PMID 32149426, 33759783]
7. Binding partners, no direction known: CFTR [HINT, IntAct; PMID 26618866, 29924966]; COL10A1 [HPRD, SPIKE; PMID 10436013]; COL1A1 [HINT, HPRD, SPIKE; PMID 1339453, 26848503, 16189514]; ERO1A [HINT, HPRD, IntAct, SPIKE; PMID 10970843, 11707400, 20802462]; FEZ1 [HPRD, SPIKE; PMID 16169070]; GABARAPL2 [HINT, SPIKE; PMID 17353931, 20562859, 17145710]; GRN [HINT, HuRI, IntAct; PMID 26370502, 32296183]; MAPT [IntAct, Lit-BM-17; PMID 24098548]; P4HA2 [HINT, HPRD, IntAct; PMID 33961781, 36265586, 7753822, 30021884]; P4HA3 [HINT, HPRD; PMID 14500733, 33961781, 12874193]; [this gene product] [HINT, HPRD, Lit-BM-17; PMID 12874193, 22657537, 24549644, 31395737, 36265586, 38358135]; PRNP [HPRD, SPIKE; PMID 15146195, 16713569]; PRNP [HPRD, SPIKE; PMID 15146195, 16713569]; PTN [HPRD, SPIKE; PMID 16169070, 16713569]; UBQLN1 [HPRD, Lit-BM-17, SPIKE; PMID 12095988, 16713569]

Intercellular roles and location: cell surface ligand, extracellular, intracellular, plasma membrane, receptor, secreted

Target: P4HB
Identifier: P07237
Protein name: Protein disulfide-isomerase